Interplay between Selenium Levels and Replicative Senescence in WI-38 Human Fibroblasts: A Proteomic Approach
Interplay between Selenium Levels and Replicative Senescence in WI-38 Human Fibroblasts: A Proteomic Approach. Ghania Hammad, et al. Antioxidants (Basel). 2018 Jan;7(1):19. PMC5789329, F5a

Illustration of the top networks identified by Ingenuity Pathway Analysis for the response to senescence (A) and selenium level variation (B). ACTA1: Actin, alpha skeletal muscle; ACTG1: Actin, cytoplasmic 2; ALDH2: Aldehyde dehydrogenase, mitochondrial; aldo: aldolase; ANXA1: Annexin A1; ANXA4: Annexin A4; ANXA5: Annexin A5; APA: Aminopeptidase A; Arp2/3: Actin-related protein 2/3; ARPC2: Actin-related protein 2/3 complex subunit 2; ARPC5: Actin-related protein 2/3 complex subunit 5; ARPC5L: Actin-related protein 2/3 complex subunit 5-like protein; BLVRA: Biliverdin reductase A; CASP8AP2: Caspase-8-associated protein 2; CAT: Catalase; CTSD: Cathepsin D; DES: Desmin; ERK1/2: Extracellular signal-regulated kinase 1/2; ERP29: Endoplasmic reticulum resident protein 29; FDXR: Ferredoxin reductase; G6PD: Glucose-6-phosphate 1-dehydrogenase; GAPDH: Glyceraldehyde-3-phosphate dehydrogenase; GNB2L1: Guanine nucleotide-binding protein subunit beta-2-like 1; GSTP1: Glutathione S-transferase P; hCG: Human chorionic gonadotropin; HSP: Heat shock protein; HSP27: Heat shock protein beta-1; HSPB1: Heat shock protein beta-1; HSPB6: Heat shock protein beta-6; LDL: Beta Lipoprotein; Lh: Light-harvesting complex; LMNA: Prelamin-A/C; Nfat: Nuclear factor of activated T-cells; NKkB: Nuclear factor NF-kappa-B; P38 MAPK: Mitogen-activated protein kinase 14; P4HB: Protein disulfide-isomerase; PBH: Prohibitin; PGAM1: Phosphoglycerate mutase 1; PHB2: Prohibitin-2; pkg: protein KINASE G; PLA2: Phospholipases A2; PRDX2: Peroxiredoxin-2; PRDX6: Peroxiredoxin-6; SET: Protein SET; SOD1: Superoxide dismutase [Cu-Zn]; SOD2: Superoxide dismutase [Mn], mitochondrial; TALDO1: Transaldolase; TUBB: Tubulin beta chain; TUBB4B: Tubulin beta-4B chain; VIM: Vimentin.

Automatic matches of the figure's words to Homo sapiens gene names (unchecked): PRKG1, H3-4, H3-5, H1-0, H1-1, H1-2, H1-3, H1-4, H1-5, H1-6, H1-7, H1-8, H1-10, H2AB1, H2AJ, H2AZ2, H2AX, MACROH2A1, MACROH2A2, H2AZ1, H2AC1, H2AC6, H2AC7, H2AC12, H2AC14, H2AC21, H2AC20, H2AC25, H2BC1, H2BC3, H2BC5, H2BC9, H2BC11, H2BC12, H2BC13, H2BC14, H2BC15, H2BC17, H2BC18, H2BC19P, H2BC20P, H2BC21, H2BC26, H2BC12L, H2BW2, H2BW1, H4C7, BLVRA, SOD2, SOD2-OT1, PROK2, PRRT2, PRKCA, PRKCB, PRKCD, PRKCE, PRKCG, PRKCH, PRKCI, PRKCQ, PRKCZ, PRKD3, MAPK1, MAPK3, MAPK11, MAPK12, MAPK13, MAPK14, MAPK8, MAPK9, MAPK10, CRK, AIMP2, GRAP2, AHSA1, POLDIP2, NFATC1, NFATC2, NFATC3, NFATC4, NFAT5, HBA1, HBA2, HBB, HBD, HBE1, HBG1, HBG2, HBM, HBQ1, HBZ, SLCO6A1, GSTK1, GSTA1, GSTA2, GSTA3, GSTA4, GSTA5, GSTM1, GSTM2, GSTM3, GSTM4, GSTM5, GSTO1, GSTO2, GSTP1, GSTT1, GSTT2, GSTZ1, GSTT2B, TALDO1
